Organism: Homo sapiens
Source: scConnect, family

Members (10):
1. ADCY1, ADCY10, ADCY2, ADCY3, ADCY4, ADCY5, ADCY6, ADCY7, ADCY8, ADCY9

Category: Adenylyl cyclases (ACs)